Heme O biosynthesis in Brucella ovis (strain ATCC 25840 / 63/290 / NCTC 10512)

Class: Porphyrin-containing compound metabolism

Sub-pathway: heme O from protoheme
Step 1 of 1: Protoheme IX farnesyltransferase, gene ctaB (BOV_0475), UniProt A5VP40, EC 2.5.1.141
  heme b + (2E,6E)-farnesyl diphosphate + H2O = Fe(II)-heme o + diphosphate [RHEA:28070]
  Location: Cell inner membrane; Multi-pass membrane protein
  Function: Converts heme B (protoheme IX) to heme O by substitution of the vinyl group on carbon 2 of heme B porphyrin ring with a hydroxyethyl farnesyl side group.
  Evidence for the pathway: by sequence model
